Polypeptide chain elongation in Saccharopolyspora erythraea (strain ATCC 11635 / DSM 40517 / JCM 4748 / NBRC 13426 / NCIMB 8594 / NRRL 2338)

Class: Protein biosynthesis

Member: Elongation factor P, gene efp (SACE_2075), UniProt A4FBF7
  Location: Cytoplasm
  Function: Involved in peptide bond synthesis. Stimulates efficient translation and peptide-bond synthesis on native or reconstituted 70S ribosomes in vitro. Probably functions indirectly by altering the affinity of the ribosome for aminoacyl-tRNA, thus increasing their reactivity as acceptors for peptidyl transferase.
  Evidence for the pathway: by sequence model
